A model for torpor induction in mammals that links reduced availability of food in the environment with the energy status of the cell, the mammalian circadian clock, and response to oxidative stress
Torpor induction in mammals: Recent discoveries fueling new ideas. Richard G. Melvin, et al. Trends Endocrinol Metab. ;20(10):490-498. PMC2788021, F3

A model for torpor induction in mammals that links reduced availability of food in the environment with the energy status of the cell, the mammalian circadian clock, and response to oxidative stress. An animal begins to fast as a result of reduced availability of food in the environment. Fasting results in depletion of cellular nutrients and increased intracellular concentrations of 5′-adenosine monophosphate (AMP) and oxidized nicotinamide adenine dinucleotide (NAD+). As intracellular [NAD+] increases, the activity of silent mating type information regulation 2 - homolog 1 (SIRT1) deacetylase is also increased. Activated SIRT1 can enter the nucleus and deacetylate many targets including the core circadian clock protein, brain and muscle aryl hydrocarbon receptor nuclear translocator (BMAL1). Deacetylation of BMAL1 inhibits transcriptional activation of genes that are regulated by the heterodimeric transcription factor complex formed between BMAL1 and circadian locomotor output cycles kaput (BMAL1:CLOCK). This might prolong a gene expression profile that is typical of that during an animal’s inactive period, e.g. when the animal is normally resting. SIRT1 might also activate nuclear receptor proteins that promote transcription of enzymes that function in lipolysis and in resistance to hypoxic stress (hypoxia inducible factor-2α; HIF-2α). Activation of lipolytic enzymes is part of the switch from carbohydrate to lipid-based metabolism. SIRT1 might increase biosynthesis of its own activating cofactor, NAD+, by deacetylation and activation of nicotinamide phosphoribosyltransferase (NAMPT). NAMPT is the rate-limiting enzyme in the major NAD+ salvage pathway of mammals that reinforces SIRT1 activity. Fasting induced nutrient depletion also causes increased intracellular [AMP] and results in increased activation of adenosine monophosphate kinase (AMPK). AMPK acts to promote the switch to lipid-based metabolism by down-regulating glycolysis via phosphorylation of the nuclear receptor, carbohydrate responsive element binding protein (ChREBP). Small molecules are indicated by green hexagons. Proteins are indicated by ovals of various colors. Biochemical processes are indicated in purple boxes. Whole organism phenotypes are indicated in light-blue boxes. ↑ = increase and ↓ = decrease.

Automatic matches of the figure's words to Homo sapiens gene names (unchecked): NAMPT, SIRT1, CLOCK
Automatic matches of the figure's words to Mus musculus gene names (unchecked): Nampt, Sirt1, Clock
